The RLR adaptor MAVS mediated by protein palmitoylationIn the RLR signaling pathway, CPT1A interacts with ZDHHC4 to promote MAVS palmitoylation at Cys79
Regulation of pattern recognition receptor signaling by palmitoylation. Xiaocui Li, et al. iScience. 2025 Feb 21;28(2). PMC11772949, F3

Regulation of the RLR adaptor MAVS mediated by protein palmitoylationIn the RLR signaling pathway, CPT1A interacts with ZDHHC4 to promote MAVS palmitoylation at Cys79. ZDHHC24 benefits MAVS palmitoylation, while APT2 depalmitoylates MAVS at Cys46 and Cys79. MAVS could also be palmitoylated by ZDHHC7 at Cys508. In addition, palmitoylation of Rac inhibits MAVS activation by inhibiting the interaction of TRIM31 with MAVS and recruiting cFLIPL and CASP8 to activate RIPK1 cleavage and subsequently inhibit MAVS

Possible Homo sapiens genes, matched automatically to the figure's text: RAC1, CASP8, TRIM31, RIPK1, ZDHHC24, MAVS, ZDHHC4, CPT1A, ZDHHC7
